# Phosphoglycerate kinase (gene PGK, UniProt Q9ZJP1, HMDBP13028)

Organism: Helicobacter pylori J99
EC: 2.7.2.3
Domains: PGK (PF00162)

## Pathways
Biosynthesis of amino acids (map01230); Biosynthesis of secondary metabolites (map01110); Carbon metabolism (map01200); glycolysis; Glycolysis / Gluconeogenesis (map00010); Microbial metabolism in diverse environments (map01120)

## Gene Ontology
Biological process: glycolysis
Cellular component: cytoplasm
Molecular function: ATP binding; phosphoglycerate kinase activity

## References
PMID 9923682